CR1: innate immunity interactions
Curated in InnateDB. Organism: Homo sapiens.

C3 physically interacts with CR1 (physical interaction). pull down, PMID 2141838
Complex of 3 interactors (protein cleavage; CFI as enzyme, C3 as enzyme target, CR1 as cofactor). protease assay, PMID 2141838
Complex of 3 interactors (protein cleavage; CFI as enzyme, CR1 as cofactor, C4B as enzyme target). protease assay, PMID 1386357